# anthocyanidin 3-O-glucoside 2''-O-glucosyltransferase
EC 2.4.1.297
Class: Transferases > Glycosyltransferases > Hexosyltransferases
Systematic name: UDP-alpha-D-glucose:anthocyanidin-3-O-glucoside 2''-O-glucosyltransferase
Also called: 3GGT

[Reaction]
* UDP-alpha-D-glucose + an anthocyanidin 3-O-beta-D-glucoside = UDP + an anthocyanidin 3-O-sophoroside

[Reactions in KEGG]
* Pelargonidin 3-O-glucoside + UDP-glucose <=> Pelargonidin 3-O-sophoroside + UDP (R07877)
* Cyanidin 3-O-glucoside + UDP-glucose <=> Cyanidin 3-O-sophoroside + UDP (R07878)
* Delphinidin 3-O-glucoside + UDP-glucose <=> Delphinidin 3-O-sophoroside + UDP (R07879)
* UDP-glucose + Anthocyanidin 3-O-beta-D-glucoside <=> UDP + Anthocyanidin 3-O-sophoroside (R10263)

[Substrates]
* UDP-alpha-D-glucose; anthocyanidin 3-O-beta-D-glucoside

[Products]
* UDP; anthocyanidin 3-O-sophoroside

[Pathways]
* Anthocyanin biosynthesis (map00942)

[Comment]
* Isolated from Ipomoea nil (Japanese morning glory).

[Orthologs]
* anthocyanidin 3-O-glucoside 2''-O-glucosyltransferase (K12933)

[History]
* EC 2.4.1.297 created 2013

[References]
* Morita Y et al. Japanese morning glory dusky mutants displaying reddish-brown or purplish-gray flowers are deficient in a novel glycosylation enzyme for anthocyanin biosynthesis, UDP-glucose:anthocyanidin 3-O-glucoside-2''-O-glucosyltransferase, due to 4-bp insertions in the gene. Plant J 42:353-63 (2005) PMID:15842621
